# 2-(2'-Methylthio)ethylmalic acid
KEGG compound C17210
Also called: 2-(2'-Methylthio)ethylmalate

Properties:
* Formula: C7H12O5S
* Exact mass: 208.0405
* Mol weight: 208.23

Reactions:
* 4-Methylthio-2-oxobutanoic acid + Acetyl-CoA + H2O <=> 2-(2'-Methylthio)ethylmalic acid + CoA (R08619, EC 2.3.3.17)
* 2-(2'-Methylthio)ethylmalic acid <=> 3-(2'-Methylthio)ethylmalic acid (R08620, EC 4.2.1.170)

Pathways:
* Glucosinolate biosynthesis (map00966)
* Biosynthesis of secondary metabolites (map01110)
* 2-Oxocarboxylic acid metabolism (map01210)

Cross-references:
* PubChem: 96023618
* ChEBI: 50261
* KNApSAcK: C00007647
* J-GLOBAL: J2.805.977I
